Synthesis of PI

Organism: Homo sapiens
Source: Reactome R-HSA-1483226; GO: phosphatidylinositol biosynthetic process (GO:0006661)

Phosphatidylinositol (PI) is synthesized when phosphatidic acid (PA) and cytidine triphosphate (CTP) are converted into cytidine diphosphate-diacylglycerol (CDP-DAG) followed by conversion into PI and cytidine monophosphate (CMP) (Stuhne-Sekalec et al 1986, Lykidis et al. 1997).
Evidence (PubMed): 3718705, 9407135

Part of: Glycerophospholipid biosynthesis

Steps, following the curated links (steps without a link are placed after those that make their inputs):

Step 1: PITPNM1,2,3 exchange PI for PA
Reaction: PI [endoplasmic reticulum membrane] + PA [plasma membrane] -> PA [endoplasmic reticulum membrane] + PI [plasma membrane]
Catalysed by: PITPNM1,2,3 [cytosol], phosphatidylinositol transfer activity
Phosphatidylinositol 4,5-bisphosphate (PIP2) at the plasma membrane (PM) constitutively controls many cellular functions, and its hydrolysis via receptor stimulation can mediate cell signalling. A steady delivery of phosphatidylinositol (PI) from its site of synthesis in the endoplasmic reticulum (ER) to the PM is essential to maintain PIP2 levels. In addition, phosphatidic acid (PA), generated from diacylglycerol in the PM, has to reach the ER for PI resynthesis. The ubiquitously-expressed membrane-associated phosphatidylinositol transfer proteins 1, 2 and 3 (PITPNM1,2,3) (Lev et al. 1999) detect PIP2 hydrolysis and translocate to ER-PM junctions where they mediate the exchange of PI for PA (Kim et al. 2015, Chang & Liou 2015). Defects in PITPNM3 can cause cone-rod dystrophy 5 (CORD5; MIM:600977), a retinal dystrophy manifested as progressive loss of central vision, defective color vision, and photophobia. The missense mutation Q626H lacks the N-terminal PIT domain needed for transport of phospholipids and renewal of photoreceptors membranes is impaired (Kohn et al. 2007).
Where:
  PI = 1-phosphatidyl-1D-myo-inositol(1-)
  PA = phosphatidate(2-)
  PITPNM1,2,3 = any of PITPNM1, PITPNM2, PITPNM3
Evidence (PubMed): 25887399, 17377520, 26028218, 10022914

Step 2: PA is converted to CDP-DAG by CDS1
Reaction: PA [endoplasmic reticulum membrane] + CTP [cytosol] -> CDP-DAG [endoplasmic reticulum membrane] + PPi [cytosol]
Catalysed by: CDS1:Mg2+ [endoplasmic reticulum membrane], phosphatidate cytidylyltransferase activity (EC 2.7.7.41)
At the endoplasmic reticulum (ER) membrane, phosphatidate cytidylyltransferase 1 (CDS1) converts phosphatidic acid (PA) and cytidine triphosphate (CTP) into cytidine diphosphate-diacylglycerol (CDP-DAG). Both ER and mitochondrial membranes have the capability to synthesize cytidine diphosphate-diacylglycerol (CDP-DAG) with phosphatidate cytidylyltransferase 1 and 2 (CDS1 and CDS2) (Lykidis et al. 1997). However, transport of CDP-DAG between organelles cannot be ruled out (Stuhne-Sekalec et al. 1986).
Where:
  CDP-DAG = CDP-diacylglycerol(2-)
  CDS1:Mg2+ = complex of CDS1, Mg2+
Evidence (PubMed): 3718705, 9407135
Follows, from another pathway: 1-acyl LPA is acylated to PA by AGPAT (LPAAT) (in Synthesis of PA); PC is hydrolyzed to PA and choline by PLD1/2 (in Synthesis of PA)
Next: step 3

Step 3: CDP-DAG is converted to PI by CDIPT
Reaction: Ins [cytosol] + CDP-DAG [endoplasmic reticulum membrane] -> CMP [cytosol] + PI [endoplasmic reticulum membrane]
Catalysed by: CDIPT:Mg2+/Mn2+ [endoplasmic reticulum membrane], CDP-diacylglycerol-inositol 3-phosphatidyltransferase activity (EC 2.7.8.11)
At the endoplasmic reticulum (ER) membrane, CDP-diacylglycerol-inositol 3-phosphatidyltransferase (CDIPT) converts cytidine diphosphate-diacylglycerol (CDP-DAG) and inositol (Ins) into phosphatidylinositol (PI) and cytidine monophosphate (CMP) (Lykidis et al. 1997).
Where:
  Ins = myo-inositol
  CMP = cytidine 5'-monophosphate(2-)
  CDIPT:Mg2+/Mn2+ = complex of CDIPT, Mg2+/Mn2+
  Mg2+/Mn2+ = any of Mg2+, Mn2+
Evidence (PubMed): 9407135
Leads on, in another pathway, to: PC is exchanged with PI by PITPNB (in PI and PC transport between ER and Golgi membranes); PI is phosphorylated to PI4P by PI4KA/2B at the ER membrane (in Synthesis of PIPs at the ER membrane); PI is hydrolyzed to 1-acyl LPI by PLA2[11] (in Acyl chain remodelling of PI); PI is hydrolyzed to 2-acyl LPI by PLA2[13] (in Acyl chain remodelling of PI); PI is hydrolyzed to 1-acyl LPI by PLA2[12] (in Acyl chain remodelling of PI)

Genes (5): CDIPT, CDS1, PITPNM1, PITPNM2, PITPNM3